Protein transport protein HofB homolog (hofB, b0107, UniProt P36645)

Organism: Escherichia coli K-12 MG1655
General function: transport

Gene Ontology
Function: ATP binding; plasmid maintenance; transport